TRA2A: innate immunity interactions
Curated in InnateDB. Organism: Homo sapiens.

BMI1 physically associates with TRA2A (physical association). coimmunoprecipitation, epithelial cell, prostate gland, PMID 24457600
EEB physically associates with TRA2A (physical association). anti bait coimmunoprecipitation, epithelial cell, prostate gland, PMID 24457600
RNF2 (RING1B) physically associates with TRA2A (physical association). coimmunoprecipitation, epithelial cell, prostate gland, PMID 24457600